A compound

[Properties]
- Formula: (C6H10O5)n

The compound described above: 1,6-Mannan
KEGG compound C01654

[Cross-references]
- PubChem: 4803
- ChEBI: 27912
